Reaction: 1-Phosphatidyl-D-myo-inositol + H(+) + ATP = ADP + Phosphatidylinositol phosphate
Mass and charge balanced.
Compounds:
- 1-Phosphatidyl-D-myo-inositol (MNXM1106973; sabiorkM:5435), C11H17O13P*2, charge 0, SMILES [*]C(=O)OCC(COP(=O)(O)OC1C(O)C(O)C(O)C(O)C1O)OC([*])=O
- H(+) (MNXM1; mnx:PROTON), H, charge 1, SMILES [H+]
- ATP (MNXM3; chebi:30616), C10H12N5O13P3, charge -4, SMILES NC1=NC=NC2=C1N=CN2[C@@H]1O[C@H](COP(=O)([O-])OP(=O)([O-])OP(=O)([O-])[O-])[C@@H](O)[C@H]1O
- ADP (MNXM40333; chebi:456216), C10H12N5O10P2, charge -3, SMILES NC1=NC=NC2=C1N=CN2[C@@H]1O[C@H](COP(=O)([O-])OP(=O)([O-])[O-])[C@@H](O)[C@H]1O
- Phosphatidylinositol phosphate (MNXM727357; keggC:C04021), C11H18O16P2*2, charge 0, SMILES [*]C(=O)OCC(COP(=O)(O)OC1C(O)C(O)C(OP(=O)(O)O)C(O)C1O)OC([*])=O

The same reaction in each source database:
- SABIO-RK: ATP + 1-Phosphatidyl-D-myo-inositol = ADP + 1-Phosphatidyl-1D-myo-inositol 4-phosphate

Names: 1-phosphatidylinositol 4-kinase
EC numbers: 2.7.1.67 (1-phosphatidylinositol 4-kinase)
Source identifiers: SABIO-RK 3168
MetaNetX MNXR146069
